B4DXG7
Organism: Homo sapiens

Receptors in cell-cell communication lists:
EPHA1 (Ephrin type-A receptor 1): listed by OmniPath ligrecextra
EPHA2 (Ephrin type-A receptor 2): listed by OmniPath ligrecextra
EPHA4 (Ephrin type-A receptor 4): listed by OmniPath ligrecextra
EPHA7 (Ephrin type-A receptor 7): listed by OmniPath ligrecextra
EPHA8 (Ephrin type-A receptor 8): listed by OmniPath ligrecextra; PMID 9330863
EPHB1 (Ephrin type-B receptor 1): listed by OmniPath ligrecextra; PMID 9330863
F8WCM8: listed by OmniPath ligrecextra